EC 1.1.1.21: aldose reductase (BRENDA) (part 9 of 17)
Reaction: alditol + NAD(P)+ = aldose + NAD(P)H + H+

Protein in Rattus norvegicus: studied in [Cromlish 1983, Sato 1995, Inazu 1994, Da Settimo 2005a, Yabe-Nishimura 2003, Srivastava 2003, Hwang 2002, Lee 2002, Ramana 2002, Cecconi 2002, Galvez 2003, Chang 2002, Srivastava 2006, Srivastava 2005, Drel 2006, Ramana 2006a, Jang 2007, Lee 2008a, Alexiou 2008, Stefek 2008, Bozdag-Duendar 2008, Das-Evcimen 2008, Wang 2007, Chung 2009, Jung 2008a]; studied in [Endo 2009b, Reddy 2009, Lee 2009, Ha 2009, Jung 2008b, Lee 2010, Kato 2010, Pegklidou 2010, Tammali 2010, Obrosova 2010, Stefek 2011, Yang 2012, Zheng 2012a, Ramunno 2012, Nakamura 2013, Celestina 2020, Hlavac 2021, Papastavrou 2017, Yang 2019, Alim 2017, Lee 2017, Celestina 2019]; Wistar rats [Hwang 2005]; male sprague-dawley rats [Kaiserova 2006]; diabetic rats [Mylari 2005]; Akr1b1 (P07943) (Sprague-Dawley rats) [Da Settimo 2005b]; Fischer 344 rats [Hallam 2010]; 8-week-old Sprague-Dawley rats [Kim 2010]; Sprague-Dawley rats [Xu 2010]; Akr1b1 (P07943) [Hussain 2014, Qin 2015, Lee 2016]
Natural substrates and products in Rattus norvegicus: aldose + NAD(P)H <=> alditol + NAD(P)+ [Cromlish 1983]; protective role of enzyme against methylglyoxal induced cell damage, cytotoxic effect of methylglyoxal is enhanced in presence of ponalrestat [Yabe-Nishimura 2003]; protective role of enzyme against methylglyoxal induced cell damage [Chang 2002]; additional information; comment, then products: the enzyme regulates high-glucose-induced growth and contributes to diabetic hyperproliferation of vascular smooth muscle cells, inhibition of the enzyme also increases vascular oxidative stress, overview (not stated) [Srivastava 2006]; aldose + NADPH + H+ -> alditol + NADP+ (first and rate-limiting step in the polyol pathway, in which reduction of glucose to sorbitol is coupled with NADPH oxidation, the enzyme activity is negatively regulated by nitric oxide in the eye lens, the activity in diabetic rat lens is increased due to reduced NO concentration, overview) [Srivastava 2005]; D-glucose + NADPH + H+ -> sorbitol + NADP+ (the aldose reductase pathway has been demonstrated to be a key component of myocardial ischemia reperfusion injury, inhibition of AR protects the ischemic myocardium and is associated with improved energy metabolism, overview, pharmacological inhibition of the enzyme or sorbitol dehydrogenase blocks JAK2 and STAT5 activation and is associated with lower lactate/pyruvate ratio and lower protein kinase C activity, mechanism, overview) [Hwang 2005]; aldose + NADPH + H+ -> alditol + NADP+ (increased enzyme activity and oxidative or nitrosative stress are involved in pathogenesis of diabetic nephropathy, overview) [Drel 2006]; the enzyme shows increased activity and is redox activated in ischemic heart [Kaiserova 2006]; aldose + NADPH + H+ -> alditol + NADP+ (first and rate-limiting step in the polyol pathway, pathway network overview) [Mylari 2005]; aldose reductase regulates high glucose-induced ectodomain shedding of tumor necrosis factor-alpha via protein kinase C-delta and tumor necrosis factor-alpha converting enzyme in vascular smooth muscle cells [Reddy 2009]; DL-glyceraldehyde + NADPH + H+ -> DL-glycerol + NADP+ [Kim 2010, Lee 2010, Xu 2010]; D-glucose + NADPH + H+ -> sorbitol + NADP+ (aldose reductase, ALR2) [Kato 2010]; sorbitol + NAD+ -> D-fructose + NADH + H+ (aldehyde reductase, ALR1) [Kato 2010]; 4-hydroxy-trans-2-nonenal + NADPH + H+ -> 1,4-dihydroxynonane + NADP+ [Tammali 2010]; glutathione-4-hydroxy-trans-2-nonenal + NADPH + H+ -> glutathione-1,4-dihydroxynonane + NADP+ [Tammali 2010]
Natural substrates and products in Rattus norvegicus: D-glucose + NADPH + H+ -> sorbitol + NADP+ [Obrosova 2010, Qin 2015]; D-glucose + NADPH + H+ -> D-sorbitol + NADP+ [Yang 2012]; the enzyme catalyzes the reduction of a wide range of substances, including prostaglandin H2, phospholipid aldehydes, lipid peroxidation products, environmental pollutants and their glutathione conjugates [Zheng 2012a]
Substrates and products in Rattus norvegicus: alditol + NAD(P)+ <=> aldose + NAD(P)H [Cromlish 1983, Sato 1995, Inazu 1994]; D-glucose + NAD(P)H <=> sorbitol + NAD(P)+ [Cromlish 1983, Sato 1995]; D-glucuronate + NAD(P)H <=> ? [Cromlish 1983, Sato 1995]; D-xylose + NAD(P)H <=> xylitol + NAD(P)+ [Cromlish 1983, Sato 1995]; aldose + NAD(P)H <=> alditol + NAD(P)+ [Sato 1995, Inazu 1994]; D-galactose + NAD(P)H <=> dulcitol + NAD(P)+ [Sato 1995]; DL-glyceraldehyde + NAD(P)H <=> glycerol + NAD(P)+ [Sato 1995, Inazu 1994]; methylglyoxal + NADPH -> ? [Inazu 1994]; pyridine-3-aldehyde + NAD(P)H <=> 3-hydroxypyridine + NAD(P)+ [Inazu 1994]; pyridine-4-aldehyde + NAD(P)H <=> 4-hydroxypyridine + NAD(P)+ [Inazu 1994]; glucose + NADPH -> sorbitol + NADP+ [Srivastava 2003]; D-xylose + NADPH -> ? [Hwang 2002]; DL-glyceraldehyde + NADPH -> glycerol + NADP+ [Hwang 2002, Stefek 2008, Bozdag-Duendar 2008, Wang 2007, Nakamura 2013]; the enzyme regulates high-glucose-induced growth and contributes to diabetic hyperproliferation of vascular smooth muscle cells, inhibition of the enzyme also increases vascular oxidative stress, overview; products: (not stated) [Srivastava 2006]; aldose + NADPH + H+ -> alditol + NADP+ [Srivastava 2005, Drel 2006, Mylari 2005]; glyceraldehyde + NADPH + H+ -> glycerol + NADP+ [Srivastava 2005]; D-glucose + NADPH + H+ -> sorbitol + NADP+ [Hwang 2005]; DL-glyceraldehyde + NADPH + H+ -> glycerol + NADP+ [Kaiserova 2006, Da Settimo 2005b, Jung 2008a, Endo 2009b, Lee 2009, Ha 2009, Qin 2015]; D-glyceraldehyde + NAD(P)H -> glycerol + NAD(P)+ [Das-Evcimen 2008]; (1S)-camphorquinone + NADPH + H+ -> ? [Endo 2009b]; (S)-1-indanol + NADPH + H+ -> ? [Endo 2009b]; (S)-1-tetralol + NADPH + H+ -> ? [Endo 2009b]; 1-butanal + NADPH + H+ -> 1-butanol + NADP+ [Endo 2009b]; 1-decanal + NADPH + H+ -> 1-decanol + NADP+ [Endo 2009b]; 1-hexanal + NADPH + H+ -> 1-hexanol + NADP+ [Endo 2009b]; 1-nonanal + NADPH + H+ -> 1-nonanol + NADP+ [Endo 2009b]; 1-propanal + NADPH + H+ -> 1-propanol + NADP+ [Endo 2009b]; 16-ketoestrone + NADPH + H+ -> ? [Endo 2009b]; 2,3-butanedione + NADPH + H+ -> ? [Endo 2009b]; 2,3-heptanedione + NADPH + H+ -> ? [Endo 2009b]; 2,3-hexanedione + NADPH + H+ -> ? [Endo 2009b]; 2,3-pentanedione + NADPH + H+ -> ? [Endo 2009b]; 2,4-decadienal + NADPH + H+ -> ? [Endo 2009b]; 2,4-nonadienal + NADPH + H+ -> ? [Endo 2009b]; 2-decenal + NADPH + H+ -> ? [Endo 2009b]; 2-hexenal + NADPH + H+ -> ? [Endo 2009b]; 2-nonenal + NADPH + H+ -> ? [Endo 2009b]; 2-phenyl-2-propenal + NADPH + H+ -> 2-phenyl-1-propanol + NADP+ [Endo 2009b]
Substrates and products in Rattus norvegicus: 21-dehydrocortisol + NADPH + H+ -> ? [Endo 2009b]; 3,4-hexanedione + NADPH + H+ -> ? [Endo 2009b]; 3-deoxyglucosone + NADPH + H+ -> ? [Endo 2009b]; 4-hydroxynonenal + NADPH + H+ -> ? [Endo 2009b]; 4-nitrobenzaldehyde + NADPH + H+ -> 4-nitrobenzyl alcohol + NADP+ [Endo 2009b]; acrolein + NADPH + H+ -> 2-propen-1-ol + NADP+ [Endo 2009b]; benzaldehyde + NADPH + H+ -> benzyl alcohol + NADP+ [Endo 2009b]; D-lactoaldehyde + NADPH + H+ -> ? [Endo 2009b]; glycoaldehyde + NADPH + H+ -> ethylene glycol + NADP+ [Endo 2009b]; glyoxal + NADPH + H+ -> ? [Endo 2009b]; isatin + NADPH + H+ -> ? [Endo 2009b]; methylglyoxal + NADPH + H+ -> ? [Endo 2009b]; exhibits low NADP+-linked dehydrogenase activity towards aliphatic and aromatic alcohols [Endo 2009b]; no NADH-linked reductase activity is observed [Endo 2009b]; octanal + NADPH + H+ -> 1-octanol + NADP+ [Endo 2009b]; phenyl-1,2-propanedione + NADPH + H+ -> ? [Endo 2009b]; phenylglyoxal + NADPH + H+ -> ? [Endo 2009b]; pyridine-3-aldehyde + NADPH + H+ -> 3-pyridinemethanol + NADP+ [Endo 2009b]; pyridine-3-methanol + NADPH + H+ -> ? [Endo 2009b]; pyridine-4-aldehyde + NADPH + H+ -> 4-hydroxypyridine + NADP+ [Endo 2009b]; D-glucuronate + NADPH -> ? [Pegklidou 2010]; D-glucuronate + NADPH -> ? + NADP+ (substrate of aldehyde reductase ALR1) [Ramunno 2012]; DL-glyceraldehyde + NADPH -> glycerol + NADP+ (substrate of aldose reductase ALR2) [Ramunno 2012]; D-glyceraldehyde + NADPH + H+ <=> glycerol + NADP+ [Hussain 2014]
Cofactors in Rattus norvegicus: NADPH [Srivastava 2005, Hwang 2005, Drel 2006, Kaiserova 2006, Mylari 2005, Da Settimo 2005b, Chung 2009, Jung 2008a, Reddy 2009, Lee 2009, Ha 2009, Kim 2010, Lee 2010, Kato 2010, Tammali 2010, Obrosova 2010, Xu 2010, Yang 2012, Ramunno 2012, Nakamura 2013, Qin 2015]; NADP+ [Wang 2007, Kato 2010]; NADPH (strict coenzyme specificity for NADPH) [Endo 2009b]; NAD+ [Kato 2010]; NADPH (dependent on) [Zheng 2012a]
Activators (+) in Rattus norvegicus: (NH4)2SO4 (0.1 M) [Cromlish 1983, Sato 1995]; (NH4)2SO4 (wild type and recombinant from Escherichia coli) [Sato 1995]; Na2SO4 (0.1 M, wild type and recombinant from E.coli) [Sato 1995]; sorbitol (600 mosmol per kg H2O, up to 2fold increase in activity) [Galvez 2003]; SP-600125 (0.01 mM, about 50% increase of sorbitol-induced activity) [Galvez 2003]; methylglyoxal (up to 4.5fold induction of mRNA, activity and protein level, abolished in presence of cycloheximide or actinomycin D) [Chang 2002]; DTT (activates the enzyme in healthy heart slightly, but slightly inhibits the ischemic heart enzyme) [Kaiserova 2006]; sulfate (activates the enzyme in ischemic heart) [Kaiserova 2006]; gene expression in YPEN-1 and NRK cells is up-regulated by treatments with submicromolar concentrations of hydrogen peroxide and 1,4-naphthoquinone, but not with fibroblast growth factor-1, fibroblast growth factor-2, 5alpha-dihydrotestosterone and 17beta-estradiol [Endo 2009b]
Inhibitors (-) in Rattus norvegicus: (S)-6-fluorospiro[chroman-4,5'-imidazolidine]-2',4'-dione [Cromlish 1983]; p-chloromercuribenzoate [Cromlish 1983]; (S)-6-fluorospiro[chroman-4,5'-imidazolidine]-2',4'-dione (wild type and recombinant from E. coli) [Sato 1995]; Cl- (0.2 M, wild type and recombinant from E. coli) [Sato 1995]; N-[[6-methoxy-5(trifluoromethyl)-1-naphthalenyl]thioxomethyl]-N-methylglycine (wild type and recombinant from E. coli) [Sato 1995]; ponalrestat (wild type and recombinant from E. coli) [Sato 1995]; Barbital (26% inhibition) [Inazu 1994]; p-chloromercuribenzoate (complete inhibition) [Inazu 1994]; Phenobarbital [Inazu 1994]; quercitrin [Inazu 1994, Lee 2010, Lee 2017]; 2,3-dihydrospiro[4H-thiopyrano[2,3-b]pyridin-4,4'imidazolidine]-2',5'-dione (50% inhibition at 0.0034 mM) [Da Settimo 2005a]; 2,3-dihydrospiro[4H-thiopyrano[2,3-b]pyridin-4,4'imidazolidine]-2',5'-dione, sulfone derivative (50% inhibition at 0.0014 mM) [Da Settimo 2005a]; 7-methyl-2,3-dihydrospiro[4H-thiopyrano[2,3-b]pyridin-4,4'imidazolidine]-2',5'-dione (50% inhibition at 0.0011 mM) [Da Settimo 2005a]; model of inhibitor binding interactions [Da Settimo 2005a]; N-acetyl-2,3-dihydrospiro[4H-thiopyrano[2,3-b]pyridin-4,4'imidazolidine]-2',5'-dione (50% inhibition at 0.050 mM) [Da Settimo 2005a]; quercetin [Da Settimo 2005a, Endo 2009b, Lee 2010]; sorbinil (50% inhibition at 29 nM) [Da Settimo 2005a]; ponalrestat (cytotoxic effect of methylglyoxal is enhanced in presence of ponalrestat) [Yabe-Nishimura 2003]; 3-morpholino syndnonimine (1 mM, 76% inhibition, reversed by incubation with fresh media) [Srivastava 2003]; S-nitroso-N-acetylpenicillamine (1 mM, 86% inhibition, reversed by incubation with fresh media) [Srivastava 2003]; S-nitrosoglutathione (1 mM, 70% inhibition, reversed by incubation with fresh media) [Srivastava 2003]; S-nitrosoglutathione monoethylester (1 mM, 73% inhibition, reversed by incubation with fresh media) [Srivastava 2003]; zopolrestat (inhibition of enzyme, increase in rates of glycolysis and glucose oxidation) [Hwang 2002]; berberine chloride (50% inhibition at 13.98 nM) [Lee 2002]; berberine iodide (50% inhibition at 32.84 nM) [Lee 2002]; berberine sulfate (50% inhibition at 13.45 nM) [Lee 2002]; palmatine iodide (50% inhibition at 68 nM) [Lee 2002]; palmatine sulfate (50% inhibition at 51.78 nM) [Lee 2002]; quercetin (50% inhibition at 11.15 nM) [Lee 2002]; sorbinil [Ramana 2002, Kaiserova 2006, Da Settimo 2005b, Endo 2009b, Reddy 2009, Pegklidou 2010, Tammali 2010, Qin 2015, Papastavrou 2017]
Inhibitors (-) in Rattus norvegicus: TNF-alpha [Ramana 2002]; CuCl2 (0.007 mM, 20% residual activity, addition of dithiothreitol recovers activity) [Cecconi 2002]; scarcely inhibitory: sorbinil [Cecconi 2002]; Ly-294002 (0.05 mM, little decrease in sorbitol-induced activity) [Galvez 2003]; PD-98059 (0.05 mM, decrease of sorbitol-induced activity to control level) [Galvez 2003]; SB-203580 (0 0.01 mM, decrease of sorbitol-induced activity below control level) [Galvez 2003]; zopolrestat [Galvez 2003, Hwang 2005, Da Settimo 2005b, Stefek 2008, Endo 2009b]; 4-hydroxy-trans-2-nonenal [Srivastava 2006]; sorbinil AR inhibitor, prevents hyperproliferation of aortic smooth muscle cells [Srivastava 2006]; Tolrestat AR inhibitor, prevents hyperproliferation of aortic smooth muscle cells, cell cycle progression in the presence of high glucose was blocked by tolrestat [Srivastava 2006]; nitric oxide (from NO donors S-nitroso-N-acetylpenicillamine or S-nitrosoglutathione in vivo and in vitro, leads to increased S-glutathiolation of the enzyme) [Srivastava 2005]; inhibition of AR protects the ischemic myocardium and is associated with improved energy metabolism [Hwang 2005]; fidarestat (i.e. inhibitor F, inhibition in vivo and in vitro) [Drel 2006]; enzyme inhibition counteracts nitrosative stress and poly(ADP-ribose) polymerase activation in diabetic kidney cortex [Drel 2006]; DTT (activates the enzyme in healthy heart slightly, but slightly inhibits the ischemic heart enzyme) [Kaiserova 2006]; 4-hydroxy-trans-2-nonenal (i.e. HNE, a lipid peroxidation-derived aldehyde, triggers multiple signaling cascades that variably affect cell growth, differentiation, and apoptosis, the mitogenic effects of HNE, but not GS-HNE or GSDHN, are abolished by glutathione depletion) [Ramana 2006a]; glutathionyl-1,4-dihydroxynonene (i.e. GS-DHN, the mitogenic effects of HNE, but not GS-HNE or GSDHN, are abolished by glutathione depletion, stimulates protein kinase C, NF-kappaB, and AP-1, and increases cell growth in vascular smooth muscle cells) [Ramana 2006a]; glutathionyl-4-hydroxynonenal (i.e. GS-HNE, the mitogenic effects of HNE, but not GS-HNE or GSDHN, are abolished by glutathione depletion, stimulates protein kinase C, NF-kappaB, and AP-1, and increases cell growth in vascular smooth muscle cells) [Ramana 2006a]; 6-(2,3-dichlorobenzenesulfonyl)-2H-pyridazin-3-one (IC50: 55 nM) [Mylari 2005]; 6-(2,3-dichlorophenylmethanesulfonyl)-2H-pyridazin-3-one (IC50: 35 nM) [Mylari 2005]; 6-(2,3-difluorobenzenesulfonyl)-2H-pyridazin-3-one (IC50: 390 nM) [Mylari 2005]
Inhibitors (-) in Rattus norvegicus: 6-(2,3-difluorophenylmethanesulfonyl)-2H-pyridazin-3-one (IC50: 257 nM) [Mylari 2005]; 6-(2,4-dichlorobenzenesulfonyl)-2H-pyridazin-3-one (IC50: 190 nM) [Mylari 2005]; 6-(2,4-dichlorophenylsulfonyl)-2H-pyridazin-3-one [Mylari 2005]; 6-(2,4-difluorobenzenesulfonyl)-2H-pyridazin-3-one (IC50: 870 nM) [Mylari 2005]; 6-(2,5-dichlorobenzenesulfonyl)-2H-pyridazin-3-one (IC50: 73 nM) [Mylari 2005]; 6-(2,6-dichlorobenzenesulfonyl)-2H-pyridazin-3-one (IC50: 50 nM) [Mylari 2005]; 6-(2,6-dichlorophenylmethanesulfonyl)-2H-pyridazin-3-one (IC50: 52 nM) [Mylari 2005]; 6-(2-bromobenzenesulfonyl)-2H-pyridazin-3-one (IC50: 210 nM) [Mylari 2005]; 6-(2-chloro-4-fluorobenzenesulfonyl)-2H-pyridazin-3-one (IC50: 280 nM) [Mylari 2005]; 6-(2-chloro-6-fluorophenylmethanesulfonyl)-2H-pyridazin-3-one (IC50: 26 nM) [Mylari 2005]; 6-(2-chlorobenzenesulfonyl)-2H-pyridazin-3-one (IC50: 170 nM) [Mylari 2005]; 6-(2-chlorophenylmethanesulfonyl)-2H-pyridazin-3-one (IC50: 118 nM) [Mylari 2005]; 6-(2-fluoro-3-chlorophenylmethanesulfonyl)-2H-pyridazin-3-one (IC50: 54 nM) [Mylari 2005]; 6-(2-fluoro-3-trifluoromethylphenylmethanesulfonyl)-2H-pyridazin-3-one (IC50: 44 nM) [Mylari 2005]; 6-(2-fluoro-4-bromophenylmethanesulfonyl)-2H-pyridazin-3-one (IC50: 667 nM) [Mylari 2005]; 6-(2-fluorobenzenesulfonyl)-2H-pyridazin-3-one (IC50: 540 nM) [Mylari 2005]; 6-(2-fluorophenylmethanesulfonyl)-2H-pyridazin-3-one (IC50: 422 nM) [Mylari 2005]; 6-(2-trifluoromethylphenylmethanesulfonyl)-2H-pyridazin-3-one (IC50: 500 nM) [Mylari 2005]; 6-(3,4-dichlorobenzenesulfonyl)-2H-pyridazin-3-one [Mylari 2005]; 6-(3,5-dichlorobenzenesulfonyl)-2H-pyridazin-3-one [Mylari 2005]; 6-(3,5-dimethylbenzofuran-2-sulfonyl)-2H-pyridazin-3-one (IC50: 13 nM) [Mylari 2005]; 6-(3-chlorobenzenesulfonyl)-2H-pyridazin-3-one (IC50: 240 nM) [Mylari 2005]; 6-(3-methylbenzofuran-2-sulfonyl)-2H-pyridazin-3-one (IC50: 140 nM) [Mylari 2005]; 6-(3-phenylbenzofuran-2-sulfonyl)-2H-pyridazin-3-one (IC50: 23 nM) [Mylari 2005]; 6-(3-trifluoromethylbenzenesulfonyl)-2H-pyridazin-3-one (IC50: 175 nM) [Mylari 2005]; 6-(3-trifluoromethylphenylmethanesulfonyl)-2H-pyridazin-3-one (IC50: 72 nM) [Mylari 2005]; 6-(3-[4-fluorophenyl]benzofuran-2-sulfonyl)-2H-pyridazin-3-one (IC50: 49 nM) [Mylari 2005]; 6-(4-bromo-2-fluorobenzenesulfonyl)-2H-pyridazin-3-one (IC50: 140 nM) [Mylari 2005]; 6-(4-bromobenzenesulfonyl)-2H-pyridazin-3-one (IC50: 350 nM) [Mylari 2005]; 6-(4-chlorobenzenesulfonyl)-2H-pyridazin-3-one (IC50: 380 nM) [Mylari 2005]
Inhibitors (-) in Rattus norvegicus: 6-(4-fluorobenzenesulfonyl)-2H-pyridazin-3-one (IC50: 474 nM) [Mylari 2005]; 6-(4-methoxybenzenesulfonyl)-2H-pyridazin-3-one (IC50: 0.002 mM) [Mylari 2005]; 6-(4-trifluoromethylbenzenesulfonyl)-2H-pyridazin-3-one (IC50: 360 nM) [Mylari 2005]; 6-(5,6-methylenedioxyindole-2-sulfonyl)-2H-pyridazin-3-one (IC50: 0.0038 mM) [Mylari 2005]; 6-(5,7-dichlorobenzofuran-2-sulfonyl)-2H-pyridazin-3-one (IC50: 87 nM) [Mylari 2005]; 6-(5,7-dichloroindole-2-sulfonyl)-2H-pyridazin-3-one (IC50: 200 nM) [Mylari 2005]; 6-(5-chloro-3-ethylbenzofuran-2-sulfonyl)-2H-pyridazin-3-one (IC50: 6 nM) [Mylari 2005]; 6-(5-chloro-3-isopropylbenzofuran-2-sulfonyl)-2H-pyridazin-3-one (IC50: 92 nM) [Mylari 2005]; 6-(5-chloro-3-methylbenzofuran-2-sulfonyl)-2H-pyridazin-3-one (IC50: 0.001 mM) [Mylari 2005]; 6-(5-chloro-3-methylbenzothiophene-2-sulfonyl)-2H-pyridazin-3-one (IC50: 55 nM) [Mylari 2005]; 6-(5-chloro-3-phenylbenzofuran-2-sulfonyl)-2H-pyridazin-3-one (IC50: 34 nM) [Mylari 2005]; 6-(5-chlorobenzofuran-2-sulfonyl)-2H-pyridazin-3-one (IC50: 25 nM) [Mylari 2005]; 6-(5-chloroindole-2-sulfonyl)-2H-pyridazin-3-one (IC50: 0.0011 mM) [Mylari 2005]; 6-(5-fluoro-3-methylbenzofuran-2-sulfonyl)-2H-pyridazin-3-one (IC50: 3 nM) [Mylari 2005]; 6-(5-methoxybenzofuran-2-sulfonyl)-2H-pyridazin-3-one (IC50: 230 nM) [Mylari 2005]; 6-(5-methylbenzothiophene-2-sulfonyl)-2H-pyridazin-3-one (IC50: 160 nM) [Mylari 2005]; 6-(5-trifluoromethyl-3-methylbenzofuran-2-sulfonyl)-2H-pyridazin-3-one (IC50: 5 nM) [Mylari 2005]; 6-(6-chloro-3-methylbenzofuran-2-sulfonyl)-2H-pyridazin-3-one (IC50: 190 nM) [Mylari 2005]; 6-(6-chloroindole-2-sulfonyl)-2H-pyridazin-3-one (IC50: 645 nM) [Mylari 2005]; 6-(6-fluoroindole-2-sulfonyl)-2H-pyridazin-3-one (IC50: 0.0014 mM) [Mylari 2005]; 6-(7-chloroindole-2-sulfonyl)-2H-pyridazin-3-one (IC50: 450 nM) [Mylari 2005]; 6-(alpha-naphthylmethylbenzenesulfonyl)-2H-pyridazin-3-one (IC50: 150 nM) [Mylari 2005]; 6-(benzofuran-2-sulfonyl)-2H-pyridazin-3-one (IC50: 150 nM) [Mylari 2005]; 6-(benzothiazole-2-sulfonyl)-2H-pyridazin-3-one (IC50: 450 nM) [Mylari 2005]; 6-(benzothiophene-2-sulfonyl)-2H-pyridazin-3-one (IC50: 180 nM) [Mylari 2005]; 6-(beta-naphthylmethylbenzenesulfonyl)-2H-pyridazin-3-one (IC50: 360 nM) [Mylari 2005]; 6-(biphenyl-2-sulfonyl)-2H-pyridazin-3-one (IC50: 0.0022 mM) [Mylari 2005]; 6-(indole-2-sulfonyl)-2H-pyridazin-3-one (IC50: 590 nM) [Mylari 2005]; 8-phenylsulfonylphthalazin-2H-3-one (IC50: 55 nM) [Mylari 2005]; minalrestat [Mylari 2005, Endo 2009b]
Inhibitors (-) in Rattus norvegicus: synthesis and structure-activity relationship study of inhibitors, overview [Mylari 2005]; ponalrestat [Mylari 2005, Qin 2015]; ranirestat [Mylari 2005]; sorbinil (IC50: 140 nM) [Mylari 2005]; Tolrestat [Mylari 2005, Da Settimo 2005b, Endo 2009b]; zopolrestat (IC50: 4 nM) [Mylari 2005]; (1,1-dihydroxy-3-oxo-1,3-dihydro-2H-1,2-benzisothiazol-2-yl)acetic acid (i.e. BiT, 1,1-dioxide-benzo[d]isothiazol-3-one alkanoic acid derivatives) [Da Settimo 2005b]; (1,3,3-trioxo-1,2-dihydronaphtho[1,2-d]isothiazol-2-yl)acetic acid (IC50: 0.010 mM) [Da Settimo 2005b]; (1,3,3-trioxo-1,2-dihydronaphtho[1,2-d]isothiazol-2-yl)acetic acid ethyl ester [Da Settimo 2005b]; (1,3,3-trioxo-2,3-dihydronaphtho[2,3-d]isothiazol-2-yl)acetic acid ethyl ester [Da Settimo 2005b]; (3,3-dihydroxy-1-oxo-1,3-dihydro-2H-3lambda4-naphtho[1,2-d]isothiazol-2-yl)acetic acid (i.e. NiT) [Da Settimo 2005b]; (6-amino-1,3,3-trioxo-1,2-dihydronaphtho[1,2-d]isothiazol-2-yl)acetic acid (IC50: 0.10 mM) [Da Settimo 2005b]; (6-amino-1,3,3-trioxo-1,2-dihydronaphtho[1,2-d]isothiazol-2-yl)acetic acid ethyl ester [Da Settimo 2005b]; (6-nitro-1,3,3-trioxo-1,2-dihydronaphtho[1,2-d]isothiazol-2-yl)acetic acid (IC50: 0.180 mM) [Da Settimo 2005b]; (6-nitro-1,3,3-trioxo-1,2-dihydronaphtho[1,2-d]isothiazol-2-yl)acetic acid ethyl ester [Da Settimo 2005b]; (9-amino-1,3,3-trioxo-1,2-dihydronaphtho[1,2-d]isothiazol-2-yl)acetic acid (IC50: 0.10 mM) [Da Settimo 2005b]; (9-amino-1,3,3-trioxo-1,2-dihydronaphtho[1,2-d]isothiazol-2-yl)acetic acid ethyl ester [Da Settimo 2005b]; (9-nitro-1,3,3-trioxo-1,2-dihydronaphtho[1,2-d]isothiazol-2-yl)acetic acid (IC50: 0.190 mM) [Da Settimo 2005b]; (9-nitro-1,3,3-trioxo-1,2-dihydronaphtho[1,2-d]isothiazol-2-yl)acetic acid ethyl ester [Da Settimo 2005b]; 1,1-dioxidenaphtho[2,3-d]isothiazole-3(2H)-one [Da Settimo 2005b]; 1,3,3-trioxo-1,2-dihydronaphtho[1,2-d]isothiazole-4-carboxylic acid [Da Settimo 2005b]; 2-benzyl-1,3,3-trioxo-1,2-dihydronaphtho[1,2-d]isothiazole-4-carboxylic acid (IC50: 0.068 mM; IC50: 0.10 mM) [Da Settimo 2005b]; 2-benzyl-1,3,3-trioxo-1,2-dihydronaphtho[1,2-d]isothiazole-4-carboxylic acid methyl ester [Da Settimo 2005b]; 2-carboxymethyl-1,3,3-trioxo-1,2-dihydronaphtho[1,2-d]isothiazole-4-carboxylic acid (IC50: 140 nM, binding structure analysis) [Da Settimo 2005b]; 2-carboxymethyl-1,3,3-trioxo-1,2-dihydronaphtho[1,2-d]isothiazole-4-carboxylic acid carboxymethyl ester (IC50: 550 nM, binding structure analysis) [Da Settimo 2005b]; 2-ethoxycarbonyl-1,3,3-trioxo-1,2-dihydronaphtho[1,2-d]isothiazole-4-carboxylic acid ethoxycarbonylmethyl ester [Da Settimo 2005b]

References:
[Cromlish 1983] Cromlish, J.A.; Flynn, T.G. Purification and characterization of two aldose reductase isoenzymes from rabbit muscle (1983), J. Biol. Chem., 258, 3416-3424.
[Sato 1995] Sato, S.; Old, S.; Carper, D.; Kador, P.F. Purification and characterization of recombinant human placental and rat lens aldose reductases expressed in Escherichia coli (1995), Adv. Exp. Med. Biol., 5, 259-268.
[Inazu 1994] Inazu, N.; Nagashima, Y.; Satoh, T.; Fujii, T. Purification and properties of six aldo-keto reductases from rat adrenal gland (1994), J. Biochem., 115, 991-999.
[Da Settimo 2005a] Da Settimo, F.; Primofiore, G.; La Motta, C.; Salerno, S.; Novellino, E.; Greco, G.; Lavecchia, A.; Laneri, S.; Boldrini, E. Spirohydantoin derivatives of thiopyrano[2,3-b]pyridin-4(4H)-one as potent in vitro and in vivo aldose reductase inhibitors (2005), Bioorg. Med. Chem., 13, 491-499.
[Yabe-Nishimura 2003] Yabe-Nishimura, C.; Nishinaka, T.; Iwata, K.; Seo, H.G. Up-regulation of aldose reductase by the substrate, methylglyoxal (2003), Chem. Biol. Interact., 143-144, 317-323.
[Srivastava 2003] Srivastava, S.K.; Ramana, K.V.; Chandra, D.; Srivastava, S.; Bhatnagar, A. Regulation of aldose reductase and the polyol pathway activity by nitric oxide (2003), Chem. Biol. Interact., 143-144, 333-340.
[Hwang 2002] Hwang, Y.C.; Sato, S.; Tsai, J.Y.; Yan, S.; Bakr, S.; Zhang, H.; Oates, P.J.; Ramasamy, R. Aldose reductase activation is a key component of myocardial response to ischemia (2002), FASEB J., 16, 243-245.
[Lee 2002] Lee, H.S. Rat lens aldose reductase inhibitory activities of Coptis japonica root-derived isoquinoline alkaloids (2002), J. Agric. Food Chem., 50, 7013-7016.
[Ramana 2002] Ramana, K.V.; Chandra, D.; Srivastava, S.; Bhatnagar, A.; Aggarwal, B.B.; Srivastava, S.K. Aldose reductase mediates mitogenic signaling in vascular smooth muscle cells (2002), J. Biol. Chem., 277, 32063-32070.
[Cecconi 2002] Cecconi, I.; Scaloni, A.; Rastelli, G.; Moroni, M.; Vilardo, P.G.; Costantino, L.; Cappiello, M.; Garland, D.; Carper, D.; Petrash, J.M.; Del Corso, A.; Mura, U. Oxidative modification of aldose reductase induced by copper ion. Definition of the metal-protein interaction mechanism (2002), J. Biol. Chem., 277, 42017-42027.
[Galvez 2003] Galvez, A.S.; Ulloa, J.A.; Chiong, M.; Criollo, A.; Eisner, V.; Barros, L.F.; Lavandero, S. Aldose reductase induced by hyperosmotic stress mediates cardiomyocyte apoptosis: differential effects of sorbitol and mannitol (2003), J. Biol. Chem., 278, 38484-38494.
[Chang 2002] Chang, K.C.; Paek, K.S.; Kim, H.J.; Lee, Y.S.; Yabe-Nishimura, C.; Seo, H.G. Substrate-induced up-regulation of aldose reductase by methylglyoxal, a reactive oxoaldehyde elevated in diabetes (2002), Mol. Pharmacol., 61, 1184-1191.
[Srivastava 2006] Srivastava, S.; Ramana, K.V.; Tammali, R.; Srivastava, S.K.; Bhatnagar, A. Contribution of aldose reductase to diabetic hyperproliferation of vascular smooth muscle cells (2006), Diabetes, 55, 901-910.
[Srivastava 2005] Srivastava, S.; Tammali, R.; Chandra, D.; Greer, D.A.; Ramana, K.V.; Bhatnagar, A.; Srivastava, S.K. Regulation of lens aldose reductase activity by nitric oxide (2005), Exp. Eye Res., 81, 664-672.
[Hwang 2005] Hwang, Y.C.; Shaw, S.; Kaneko, M.; Redd, H.; Marrero, M.B.; Ramasamy, R. Aldose reductase pathway mediates JAK-STAT signaling: a novel axis in myocardial ischemic injury (2005), FASEB J., 19, 795-797.
[Drel 2006] Drel, V.R.; Pacher, P.; Stevens, M.J.; Obrosova, I.G. Aldose reductase inhibition counteracts nitrosative stress and poly(ADP-ribose) polymerase activation in diabetic rat kidney and high-glucose-exposed human mesangial cells (2006), Free Radic. Biol. Med., 40, 1454-1465.
[Kaiserova 2006] Kaiserova, K.; Srivastava, S.; Hoetker, J.D.; Awe, S.O.; Tang, X.L.; Cai, J.; Bhatnagar, A. Redox activation of aldose reductase in the ischemic heart (2006), J. Biol. Chem., 281, 15110-15120.
[Ramana 2006a] Ramana, K.V.; Bhatnagar, A.; Srivastava, S.; Yadav, U.C.; Awasthi, S.; Awasthi, Y.C.; Srivastava, S.K. Mitogenic responses of vascular smooth muscle cells to lipid peroxidation-derived aldehyde 4-hydroxy-trans-2-nonenal (HNE): role of aldose reductase-catalyzed reduction of the HNE-glutathione conjugates in regulating cell growth (2006), J. Biol. Chem., 281, 17652-17660.
[Mylari 2005] Mylari, B.L.; Armento, S.J.; Beebe, D.A.; Conn, E.L.; Coutcher, J.B.; Dina, M.S.; OGorman, M.T.; Linhares, M.C.; Martin, W.H.; Oates, P.J.; Tess, D.A.; Withbroe, G.J.; Zembrowski, W.J. A novel series of non-carboxylic acid, non-hydantoin inhibitors of aldose reductase with potent oral activity in diabetic rat models: 6-(5-chloro-3-methylbenzofuran-2-sulfonyl)-2H-pyridazin-3-one and congeners (2005), J. Med. Chem., 48, 6326-6339.
[Da Settimo 2005b] Da Settimo, F.; Primofiore, G.; La Motta, C.; Sartini, S.; Taliani, S.; Simorini, F.; Marini, A.M.; Lavecchia, A.; Novellino, E.; Boldrini, E. Naphtho[1,2-d]isothiazole acetic acid derivatives as a novel class of selective aldose reductase inhibitors (2005), J. Med. Chem., 48, 6897-6907.
[Jang 2007] Jang, D.S.; Lee, G.Y.; Kim, Y.S.; Lee, Y.M.; Kim, C.S.; Yoo, J.L.; Kim, J.S. Anthraquinones from the seeds of Cassia tora with inhibitory activity on protein glycation and aldose reductase (2007), Biol. Pharm. Bull., 30, 2207-2210.
[Lee 2008a] Lee, Y.S.; Kang, Y.H.; Jung, J.Y.; Kang, I.J.; Han, S.N.; Chung, J.S.; Shin, H.K.; Lim, S.S. Inhibitory constituents of aldose reductase in the fruiting body of Phellinus linteus (2008), Biol. Pharm. Bull., 31, 765-768.
[Alexiou 2008] Alexiou, P.; Nicolaou, I.; Stefek, M.; Kristl, A.; Demopoulos, V.J. Design and synthesis of N-(3,5-difluoro-4-hydroxyphenyl)benzenesulfonamides as aldose reductase inhibitors (2008), Bioorg. Med. Chem., 16, 3926-3932.
[Stefek 2008] Stefek, M.; Snirc, V.; Djoubissie, P.O.; Majekova, M.; Demopoulos, V.; Rackova, L.; Bezakova, Z.; Karasu, C.; Carbone, V.; El-Kabbani, O. Carboxymethylated pyridoindole antioxidants as aldose reductase inhibitors: Synthesis, activity, partitioning, and molecular modeling (2008), Bioorg. Med. Chem., 16, 4908-4920.
[Bozdag-Duendar 2008] Bozdag-Duendar, O.; Evranos, B.; Das-Evcimen, N.; Sarikaya, M.; Ertan, R. Synthesis and aldose reductase inhibitory activity of some new chromonyl-2,4-thiazolidinediones (2008), Eur. J. Med. Chem., 43, 2412-2417.
[Das-Evcimen 2008] Das-Evcimen, N.; Bozdag-Dundar, O.; Sarikaya, M.; Ertan, R. In vitro aldose reductase inhibitory activity of some flavonyl-2,4-thiazolidinediones (2008), J. Enzyme Inhib. Med. Chem., 23, 297-301.
[Wang 2007] Wang, S.; Yan, J.; Hao, D.; Niu, X.; Cheng, M. Synthesis and activity of a new series of (Z)-3-phenyl-2-benzoylpropenoic acid derivatives as aldose reductase inhibitors (2007), Molecules, 12, 885-895.
[Chung 2009] Chung, R.; Endo, S.; Hara, A.; El-Kabbani, O. Crystallization and preliminary X-ray analysis of a rat aldose reductase-like protein (AKR1B14) (2009), Acta Crystallogr. Sect. F, 65, 395-397.
[Jung 2008a] Jung, H.A.; Yoon, N.Y.; Bae, H.J.; Min, B.S.; Choi, J.S. Inhibitory activities of the alkaloids from Coptidis Rhizoma against aldose reductase (2008), Arch. Pharm. Res., 31, 1405-1412.
[Endo 2009b] Endo, S.; Matsunaga, T.; Mamiya, H.; Hara, A.; Kitade, Y.; Tajima, K.; El-Kabbani, O. Characterization of a rat NADPH-dependent aldo-keto reductase (AKR1B13) induced by oxidative stress (2009), Chem. Biol. Interact., 178, 151-157.
[Reddy 2009] Reddy, A.B.; Ramana, K.V.; Srivastava, S.; Bhatnagar, A.; Srivastava, S.K. Aldose reductase regulates high glucose-induced ectodomain shedding of tumor necrosis factor (TNF)-alpha via protein kinase C-delta and TNF-alpha converting enzyme in vascular smooth muscle cells (2009), Endocrinology, 150, 63-74.
[Lee 2009] Lee, S.J.; Park, W.H.; Park, S.D.; Moon, H.I. Aldose reductase inhibitors from Litchi chinensis Sonn (2009), J. Enzyme Inhib. Med. Chem., 24, 957-959.
[Ha 2009] Ha, D.T.; Ngoc, T.M.; Lee, I.; Lee, Y.M.; Kim, J.S.; Jung, H.; Lee, S.; Na, M.; Bae, K. Inhibitors of aldose reductase and formation of advanced glycation end-products in moutan cortex (Paeonia suffruticosa) (2009), J. Nat. Prod., 72, 1465-1470.
[Jung 2008b] Jung, H.A.; Yoon, N.Y.; Kang, S.S.; Kim, Y.S.; Choi, J.S. Inhibitory activities of prenylated flavonoids from Sophora flavescens against aldose reductase and generation of advanced glycation endproducts (2008), J. Pharm. Pharmacol., 60, 1227-1236.
[Hallam 2010] Hallam, K.M.; Li, Q.; Ananthakrishnan, R.; Kalea, A.; Zou, Y.S.; Vedantham, S.; Schmidt, A.M.; Yan, S.F.; Ramasamy, R. Aldose reductase and AGE-RAGE pathways: central roles in the pathogenesis of vascular dysfunction in aging rats (2010), Aging Cell, 9, 776-784.
[Kim 2010] Kim, N.H.; Kim, Y.S.; Lee, Y.M.; Jang, D.S.; Kim, J.S. Inhibition of aldose reductase and xylose-induced lens opacity by puerariafuran from the roots of Pueraria lobata (2010), Biol. Pharm. Bull., 33, 1605-1609.
[Lee 2010] Lee, Y.S.; Kim, S.H.; Jung, S.H.; Kim, J.K.; Pan, C.H.; Lim, S.S. Aldose reductase inhibitory compounds from Glycyrrhiza uralensis (2010), Biol. Pharm. Bull., 33, 917-921.
[Kato 2010] Kato, A.; Kobayashi, K.; Narukawa, K.; Minoshima, Y.; Adachi, I.; Hirono, S.; Nash, R.J. 6,7-Dihydroxy-4-phenylcoumarin as inhibitor of aldose reductase 2 (2010), Bioorg. Med. Chem. Lett., 20, 5630-5633.
[Pegklidou 2010] Pegklidou, K.; Koukoulitsa, C.; Nicolaou, I.; Demopoulos, V.J. Design and synthesis of novel series of pyrrole based chemotypes and their evaluation as selective aldose reductase inhibitors. A case of bioisosterism between a carboxylic acid moiety and that of a tetrazole (2010), Bioorg. Med. Chem., 18, 2107-2114.
[Tammali 2010] Tammali, R.; Saxena, A.; Srivastava, S.K.; Ramana, K.V. Aldose reductase regulates vascular smooth muscle cell proliferation by modulating G1/S phase transition of cell cycle (2010), Endocrinology, 151, 2140-2150.
[Obrosova 2010] Obrosova, I.G.; Maksimchyk, Y.; Pacher, P.; Agardh, E.; Smith, M.L.; El-Remessy, A.B.; Agardh, C.D. Evaluation of the aldose reductase inhibitor fidarestat on ischemia-reperfusion injury in rat retina (2010), Int. J. Mol. Med., 26, 135-142.
[Xu 2010] Xu, Z.; Yang, H.; Zhou, M.; Feng, Y.; Jia, W. Inhibitory effect of total lignan from fructus Arctii on aldose reductase (2010), Phytother. Res., 24, 472-473.
[Stefek 2011] Stefek, M.; Tsantili-Kakoulidou, A.; Milackova, I.; Juskova, M.; Snirc, V.; Triantos, N. (2-Benzyl-2,3,4,5-tetrahydro-1H-pyrido[4,3-b]indol-8-yl)-acetic acid: an aldose reductase inhibitor and antioxidant of zwitterionic nature (2011), Bioorg. Med. Chem., 19, 7181-7185.
[Yang 2012] Yang, Y.; Zhang, S.; Wu, B.; Ma, M.; Chen, X.; Qin, X.; He, M.; Hussain, S.; Jing, C.; Ma, B.; Zhu, C. An efficient synthesis of quinoxalinone derivatives as potent inhibitors of aldose reductase (2012), ChemMedChem, 7, 823-835.
[Zheng 2012a] Zheng, X.; Zhang, L.; Chen, W.; Chen, Y.; Xie, W.; Hu, X. Partial inhibition of aldose reductase by nitazoxanide and its molecular basis (2012), ChemMedChem, 7, 1921-1923.
[Ramunno 2012] Ramunno, A.; Cosconati, S.; Sartini, S.; Maglio, V.; Angiuoli, S.; La Pietra, V.; Di Maro, S.; Giustiniano, M.; La Motta, C.; Da Settimo, F.; Marinelli, L.; Novellino, E. Progresses in the pursuit of aldose reductase inhibitors: the structure-based lead optimization step (2012), Eur. J. Med. Chem., 51, 216-226.
[Nakamura 2013] Nakamura, S.; Fujimoto, K.; Matsumoto, T.; Ohta, T.; Ogawa, K.; Tamura, H.; Matsuda, H.; Yoshikawa, M. Structures of acylated sucroses and an acylated flavonol glycoside and inhibitory effects of constituents on aldose reductase from the flower buds of Prunus mume (2013), J. Nat. Med., 67, 799-806.
[Hussain 2014] Hussain, S.; Parveen, S.; Hao, X.; Zhang, S.; Wang, W.; Qin, X.; Yang, Y.; Chen, X.; Zhu, S.; Zhu, C.; Ma, B. Structure-activity relationships studies of quinoxalinone derivatives as aldose reductase inhibitors (2014), Eur. J. Med. Chem., 80, 383-392.
[Qin 2015] Qin, X.; Hao, X.; Han, H.; Zhu, S.; Yang, Y.; Wu, B.; Hussain, S.; Parveen, S.; Jing, C.; Ma, B.; Zhu, C. Design and synthesis of potent and multifunctional aldose reductase inhibitors based on quinoxalinones (2015), J. Med. Chem., 58, 1254-1267.
[Lee 2016] Lee, I.S.; Kim, Y.J.; Jung, S.H.; Kim, J.H.; Kim, J.S. Flavonoids from Litsea japonica inhibit AGEs formation and rat lense aldose reductase in vitro and vessel dilation in zebrafish (2016), Planta Med., 83, 318-325.
[Celestina 2020] Celestina, S.; Sundaram, K.; Ravi, S. In vitro studies of potent aldose reductase inhibitors Synthesis, characterization, biological evaluation and docking analysis of rhodanine-3-hippuric acid derivatives (2020), Bioorg. Chem., 97, 103640 .
[Hlavac 2021] Hlavac, M.; Kovacikova, L.; Soltesova Prnova, M.; Addova, G.; Hanquet, G.; Stefek, M.; Bohac, A. Novel substituted N-benzyl(oxotriazinoindole) inhibitors of aldose reductase exploiting ALR2 unoccupied interactive pocket (2021), Bioorg. Med. Chem., 29, 115885 .
[Papastavrou 2017] Papastavrou, N.; Chatzopoulou, M.; Ballekova, J.; Cappiello, M.; Moschini, R.; Balestri, F.; Patsilinakos, A.; Ragno, R.; Stefek, M.; Nicolaou, I. Enhancing activity and selectivity in a series of pyrrol-1-yl-1-hydroxypyrazole-based aldose reductase inhibitors The case of trifluoroacetylation (2017), Eur. J. Med. Chem., 130, 328-335 .
[Yang 2019] Yang, Y.; Yang, Q.; Yu, J.; Wan, W.; Wei, X. Characterization of structural requirement for binding of gigantol and aldose reductase (2019), Front. Biosci. (Landmark Ed.), 24, 1024-1036 .
[Alim 2017] Alim, Z.; Kilinc, N.; Sengul, B.; Beydemir, S. Mechanism of capsaicin inhibition of aldose reductase activity (2017), J. Biochem. Mol. Toxicol., 31, e21898 .
[Lee 2017] Lee, H.E.; Kim, J.A.; Whang, W.K. Chemical constituents of smilax China l. stems and their inhibitory activities against glycation, aldose reductase, alpha-glucosidase, and lipase (2017), Molecules, 22, 451 .
[Celestina 2019] Celestina, S.K.; Sundaram, K.; Ravi, S. Novel derivatives of rhodanine-3-hippuric acid as active inhibitors of aldose reductase synthesis, biological evaluation, and molecular docking analysis (2019), Russ. J. Bioorg. Chem., 45, 405-415 .